mtRNA stability and decay
Mus musculus, MitoCarta3.0 (Rath et al. 2021, PMID:33174596)

Parent terms: is a mtRNA metabolism

Members (17):
- Endog (endonuclease G): (intermembrane space)
- Fastk (Fas-activated serine/threonine kinase): (inner membrane)
- Fastkd1 (FAST kinase domains 1): (matrix)
- Fastkd2 (FAST kinase domains 2): (matrix)
- Fastkd3 (FAST kinase domains 3): (matrix)
- Fastkd5 (FAST kinase domains 5): (matrix)
- Grsf1 (G-rich RNA sequence binding factor 1): (matrix)
- Lactb2 (lactamase, beta 2): (matrix)
- Lrpprc (leucine-rich PPR-motif containing): (matrix)
- Mtpap (mitochondrial poly(A) polymerase): (matrix)
- Pde12 (phosphodiesterase 12): (matrix)
- Pnpt1 (polyribonucleotide nucleotidyltransferase 1): (matrix, intermembrane space)
- Rexo2 (RNA exonuclease 2): (matrix)
- Rnaseh1 (ribonuclease H1): (matrix)
- Slirp (SRA stem-loop interacting RNA binding protein): (matrix)
- Supv3l1 (suppressor of var1, 3-like 1 (S. cerevisiae)): (matrix)
- Tbrg4 (transforming growth factor beta regulated gene 4): (matrix)
